Organism: Bos taurus
Type: enzyme
EC: 2.8.2.-
General function: Involved in galactosylceramide sulfotransferase activity
Specific function: Transfers a sulfate to position 3 of non-reducing beta-galactosyl residues in N-glycans and core2-branched O-glycans. Has high activity towards Gal-beta-1,4-GlcNAc, Gal-beta-1,4(Fuc-alpha-1,3)GlcNAc and lower activity towards Gal-beta-1,3(Fuc-alpha-1,4)GlcNAc (By similarity).

Associated metabolites
Magnesium

Pathways
Carbohydrate sulfation; Protein modification

Protein: Galactose-3-O-sulfotransferase 3 (gene GAL3ST3, UniProt Q0VCH4, BMDBP00441)